Organism: Homo sapiens
Source: miRTarBase
Content: experimentally tested microRNA to target interactions; genes are those of the organism named

Repressed targets with strong evidence (1):
- NF1 (neurofibromin 1): Luciferase reporter assay, qRT-PCR, Western blot; PMID 25980496

Weak evidence from HITS-CLIP, PMID 19536157 (6):
CAMKV, DIP2A, NUP98, RBM8A, SNX8, TUBD1

Weak evidence from HITS-CLIP, PMID 23313552 (4):
CDK1, EPG5, KIAA1143, P4HB

Weak evidence from HITS-CLIP, PMID 23824327 (25):
- ACAP2 (ArfGAP with coiled-coil, ankyrin repeat and PH domains 2)
- ACTR1A (actin related protein 1A)
- DARS2 (aspartyl-tRNA synthetase 2, mitochondrial)
- FUT1 (fucosyltransferase 1 (H blood group))
- GRWD1 (glutamate rich WD repeat containing 1)
- HOOK3 (hook microtubule tethering protein 3)
- KLHL23 (kelch like family member 23)
- MACF1 (microtubule actin crosslinking factor 1)
- MOCS3 (molybdenum cofactor synthesis 3)
- MTAP (methylthioadenosine phosphorylase)
- NCBP3 (nuclear cap binding subunit 3)
- PDP2 (pyruvate dehydrogenase phosphatase catalytic subunit 2)
- POPDC1 (popeye domain cAMP effector 1)
- PXMP4 (peroxisomal membrane protein 4)
- R3HDM2 (R3H domain containing 2)
- RESF1 (retroelement silencing factor 1)
- SRFBP1 (serum response factor binding protein 1)
- TBL2 (transducin beta like 2)
- TRIM65 (tripartite motif containing 65)
- TRPC4AP (transient receptor potential cation channel subfamily C member 4 associated protein)
- ULBP3 (UL16 binding protein 3)
- VMAC (vimentin type intermediate filament associated coiled-coil protein)
- YY2 (YY2 transcription factor)
- ZFP62 (ZFP62 zinc finger protein)
- ZYG11B (zyg-11 family member B, cell cycle regulator)

Weak evidence from HITS-CLIP, PMID 24906430 (1):
- REEP5 (receptor accessory protein 5)

Weak evidence from HITS-CLIP, PMID 27418678 (6):
FPR1, NAA20, ARSD, IGDCC3, PSMB9, MOG

Weak evidence from HITS-CLIP, PMID 28735896 (1):
- BCAS3 (BCAS3 microtubule associated cell migration factor)

Weak evidence from PAR-CLIP, PMID 20371350 (3):
MSANTD4, KLHL15, NUFIP2

Weak evidence from PAR-CLIP, PMID 21572407 (2):
PHF8, EEF2

Weak evidence from PAR-CLIP, PMID 22012620 (3):
CYP20A1, SAP30L, AVL9

Weak evidence from PAR-CLIP, PMID 22100165 (3):
- ALG14 (ALG14 UDP-N-acetylglucosaminyltransferase subunit)
- BLTP3B (bridge-like lipid transfer protein family member 3B)
- C8A (complement C8 alpha chain)

Weak evidence from PAR-CLIP, PMID 23446348 (1):
TOMM5

Weak evidence from PAR-CLIP, PMID 23592263 (4):
DHX40, ZNF148, SLC47A1, UBE4A

Weak evidence from PAR-CLIP, PMID 24398324 (1):
- KRAS (KRas proto-oncogene, GTPase)

Weak evidence from PAR-CLIP, PMID 27292025 (4):
- SMYD4 (SET and MYND domain containing 4)
- RDH11 (retinol dehydrogenase 11)
- NUDT3 (nudix hydrolase 3)
- MTRNR2L11 (MT-RNR2 like 11 (pseudogene))

microRNA: hsa-miR-514a-5p
